MNXR181023: thiosulfate:quinone oxidoreductase

Reaction: 2 thiosulfate + demethylphylloquinone = demethylphylloquinol + tetrathionate
Mass and charge balanced.
Compounds:
- thiosulfate (MNXM1094289; chebi:33542), HO3S2, charge -1, SMILES [H]SS(=O)(=O)[O-]
- demethylphylloquinone (MNXM35431; chebi:31087), C30H44O2, charge 0, SMILES C/C(=C\CC1=CC(=O)C2=C(C=CC=C2)C1=O)CCC[C@H](C)CCC[C@H](C)CCCC(C)C
- demethylphylloquinol (MNXM11334; chebi:87844), C30H46O2, charge 0, SMILES C/C(=C\CC1=CC(O)=C2C=CC=CC2=C1O)CCC[C@H](C)CCC[C@H](C)CCCC(C)C
- tetrathionate (MNXM1781; chebi:15226), O6S4, charge -2, SMILES O=S(=O)([O-])SSS(=O)(=O)[O-]
EC numbers: 1.8.5.2 (thiosulfate dehydrogenase (quinone))

The same reaction in each source database:
- ModelSEED rxn35654 (thiosulfate:quinone oxidoreductase; 1.8.5.2-RXN.c.metaexp.CPD-12830_CPD-6947; TQO; thiosulfate dehydrogenase (quinone); thiosulfate oxidoreductase, tetrathionate-forming; thiosulfate:6-decylubiquinone oxidoreductase; thiosulphate:quinone oxidoreductase): 2 H2S2O3 + Demethylphylloquinone = Tetrathionate + 3-phytyl-1,4-naphtoquinol
- ModelSEED rxn35661 (thiosulfate:quinone oxidoreductase; 1.8.5.2-RXN.e.metaexp.CPD-12830_CPD-6947; TQO; thiosulfate dehydrogenase (quinone); thiosulfate oxidoreductase, tetrathionate-forming; thiosulfate:6-decylubiquinone oxidoreductase; thiosulphate:quinone oxidoreductase): 2 H2S2O3 + Demethylphylloquinone = Tetrathionate + 3-phytyl-1,4-naphtoquinol
